A KEGG ortholog group

Pathways:
* Type I polyketide structures (map01052)

The ortholog described above: cytochrome P450 hydroxylase
KEGG ortholog K20789
Symbol: CYP140A7
EC: 1.14.-.-
